ModelSEED biochemistry: compounds

8-methylmenaquinol-6 (cpd37522): formula C42H60O2, charge 0; SMILES CC(C)=CCC/C(C)=C/CC/C(C)=C/CC/C(C)=C/CC/C(C)=C/CC/C(C)=C/Cc1c(C)c(O)c2c(C)cccc2c1O; InChIKey OCLDWCUJKRHBTH-RCIYGOBDSA-N; synonyms 2-[(2E,6E,10E,14E,18E)-3,7,11,15,19,23-hexamethyltetracosa-2,6,10,14,18,22-hexaen-1-yl]-3,5-dimethylnaphthalene-1,4-diol; ChEBI 134357; reaction: Fumarate + 8-methylmenaquinol-6 => Succinate + 8-methylmenaquinone-6 (rxn53214)
(2S)-2-amino-3-butenoate (cpd37524): formula C4H7NO2, charge 0; SMILES C=C[C@H]([NH3+])C(=O)[O-]; InChIKey RQVLGLPAZTUBKX-VKHMYHEASA-N; synonyms (2S)-2-amino-3-butenoic acid zwitterion; (2S)-2-azaniumylbut-3-enoate; ChEBI 134467; reaction: H2O + (2S)-2-amino-3-butenoate => NH3 + 2-Oxobutyrate (rxn53221)
1-hexadecanoyl-2-(7-oxoheptanoyl)-sn-glycero-3-phosphocholine (cpd37525): formula C31H60NO9P, charge 0; SMILES CCCCCCCCCCCCCCCC(=O)OC[C@H](COP(=O)([O-])OCC[N+](C)(C)C)OC(=O)CCCCCC=O; InChIKey ZFFOCRIWYYAJIJ-GDLZYMKVSA-N; synonyms (2R)-3-(hexadecanoyloxy)-2-[(7-oxoheptanoyl)oxy]propyl 2-(trimethylazaniumyl)ethyl phosphate; 1-palmitoyl-2-(7-oxoheptanoyl)-sn-glycero-3-phosphocholine; PC(16:0/7:0(CHO)); phosphatidylcholine (16:0/7:0(CHO)); ChEBI 134601; reaction: NADPH + H+ + 1-hexadecanoyl-2-(7-oxoheptanoyl)-sn-glycero-3-phosphocholine <=> NADP + 1-hexadecanoyl-2-(7-hydroxyheptanoyl)-sn-glycero-3-phosphocholine (rxn54542)
N-[omega-(9Z,12Z)-octadecadienoyloxy]acyl-beta-D-glucosyl-(1<->1)-octadecasphing-4E-enine (cpd37526): formula C43H77NO10R, charge 0; SMILES CCCCC/C=C\C/C=C\CCCCCCCC(=O)O*C(=O)N[C@@H](CO[C@@H]1O[C@H](CO)[C@@H](O)[C@H](O)[C@H]1O)[C@H](O)/C=C/CCCCCCCCCCCCC; synonyms beta-D-glucosyl-(1<->1)-N-[omega-(linoleoyloxy)]acyl-beta-octadecasphing-4E-enine; ChEBI 134621; reaction: O2 + N-[omega-(9Z,12Z)-octadecadienoyloxy]acyl-beta-D-glucosyl-(1<->1)-octadecasphing-4E-enine <=> N-[omega-(9R)-hydroperoxy-(10E,12Z)-octadecadienoyloxy]acyl-beta-D-glucosyl-(1<->1)-octadecasphing-4E-enine (rxn51188)
N-[omega-(9R,10R)-epoxy-(13R)-hydroxy-(11E)-octadecadienoyloxy]acyl-beta-D-glucosyl-(1<->1)-octadecasphing-4E-enine (cpd37528): formula C43H77NO12R, charge 0; SMILES CCCCCCCCCCCCC/C=C/[C@@H](O)[C@H](CO[C@@H]1O[C@H](CO)[C@@H](O)[C@H](O)[C@H]1O)NC(=O)*OC(=O)CCCCCCC[C@H]1O[C@@H]1/C=C/[C@H](O)CCCCC; synonyms beta-D-glucosyl-(1<->1)- N-[omega-(9R,10R)-epoxy-(13R)-hydroxy-(11E)-octadecadienoyloxy]acyl-sphing-4E-enine; ChEBI 134626; reaction: N-[omega-(9R)-hydroperoxy-(10E,12Z)-octadecadienoyloxy]acyl-beta-D-glucosyl-(1<->1)-octadecasphing-4E-enine <=> N-[omega-(9R,10R)-epoxy-(13R)-hydroxy-(11E)-octadecadienoyloxy]acyl-beta-D-glucosyl-(1<->1)-octadecasphing-4E-enine (rxn51190)
18S-resolvin E2 (cpd37531): formula C20H29O4, charge -1; SMILES CC[C@H](O)/C=C/C=C\C/C=C\C/C=C\C=C\[C@@H](O)CCCC(=O)[O-]; InChIKey KPRHYAOSTOHNQA-SFHVADPASA-M; synonyms (5S,18S)-dihydroxy-(6E,8Z,11Z,14Z,16E)-eicosapentaenoate; (5S,18S)-dihydroxy-(6E,8Z,11Z,14Z,16E)-icosapentaenoate; (5S,6E,8Z,11Z,14Z,16E,18S)-5,18-dihydroxyicosa-6,8,11,14,16-pentaenoate; (5S,6E,8Z,11Z,14Z,16E,18S)-5,18-dihydroxyicosapentaenoate; 18S-RvE2(1-); ChEBI 136056; reaction: 2 H+ + Donor-H2 + (5S)-hydroperoxy-(18S)-hydroxy-(6E,8Z,11Z,14Z,16E)-eicosapentaenoate <=> H2O + Sulfur-Acceptors + 18S-resolvin E2 (rxn53241)
18S-resolvin E1 (cpd37532): formula C20H29O5, charge -1; SMILES CC[C@H](O)/C=C/C=C\C[C@@H](O)/C=C/C=C/C=C\[C@@H](O)CCCC(=O)[O-]; InChIKey AOPOCGPBAIARAV-JJVMZPRHSA-M; synonyms (5S,12R,18S)-trihydroxy-(6Z,8E,10E,14Z,16E)-eicosapentaenoate; (5S,12R,18S)-trihydroxy-(6Z,8E,10E,14Z,16E)-icosapentaenoate; (5S,6Z,8E,10E,12R,14Z,16E,18S)-5,12,18-trihydroxyicosa-6,8,10,14,16-pentaenoate; (5S,6Z,8E,10E,12R,14Z,16E,18S)-5,12,18-trihydroxyicosapentaenoate; 18S-RvE1(1-); ChEBI 136057; reaction: H2O + (5S,6S)-epoxy-(18S)-hydroxy-(7E,9E,11Z,14Z,16E)-eicosapentaenoate <=> 18S-resolvin E1 (rxn53233)
8,9-epoxy-(5Z,11Z,14Z)-eicosatrienoyl-CoA (cpd37534): formula C41H62N7O18P3S, charge -4; SMILES CCCCC/C=C\C/C=C\CC1OC1C/C=C\CCCC(=O)SCCNC(=O)CCNC(=O)[C@H](O)C(C)(C)COP(=O)([O-])OP(=O)([O-])OC[C@H]1O[C@@H](n2cnc3c(N)ncnc32)[C@H](O)[C@@H]1OP(=O)([O-])[O-]; InChIKey LXSGFLHDCXXEGX-RNHTUXGESA-J; synonyms 8,9-EET-CoA(4-); ChEBI 136107; reaction: ATP + CoA + 8,9-EET <=> PPi + AMP + 8,9-epoxy-(5Z,11Z,14Z)-eicosatrienoyl-CoA (rxn53237)
11,12-epoxy-(5Z,8Z,14Z)-eicosatrienoyl-CoA (cpd37535): formula C41H62N7O18P3S, charge -4; SMILES CCCCC/C=C\CC1OC1C/C=C\C/C=C\CCCC(=O)SCCNC(=O)CCNC(=O)[C@H](O)C(C)(C)COP(=O)([O-])OP(=O)([O-])OC[C@H]1O[C@@H](n2cnc3c(N)ncnc32)[C@H](O)[C@@H]1OP(=O)([O-])[O-]; InChIKey RYFQYGWUOLMBGD-ZJAXWMFPSA-J; synonyms 11,12-EET-CoA(4-); ChEBI 136115; reaction: ATP + CoA + 11,12-EET <=> PPi + AMP + 11,12-epoxy-(5Z,8Z,14Z)-eicosatrienoyl-CoA (rxn53238)
14,15-epoxy-(5Z,8Z,11Z)-eicosatrienoyl-CoA (cpd37536): formula C41H62N7O18P3S, charge -4; SMILES CCCCCC1OC1C/C=C\C/C=C\C/C=C\CCCC(=O)SCCNC(=O)CCNC(=O)[C@H](O)C(C)(C)COP(=O)([O-])OP(=O)([O-])OC[C@H]1O[C@@H](n2cnc3c(N)ncnc32)[C@H](O)[C@@H]1OP(=O)([O-])[O-]; InChIKey CLMDPNDRJQGMHA-CFXBMLJWSA-J; synonyms 14,15-EET-CoA(4-); ChEBI 136117; reaction: ATP + CoA + 14,15-EET <=> PPi + AMP + 14,15-epoxy-(5Z,8Z,11Z)-eicosatrienoyl-CoA (rxn53239)
9-(9Z-octadecenoyloxy)-octadecanoate (cpd37537): formula C36H67O4, charge -1; SMILES CCCCCCCC/C=C\CCCCCCCC(=O)OC(CCCCCCCCC)CCCCCCCC(=O)[O-]; InChIKey PGKKGBQMNNEIHV-PFONDFGASA-M; synonyms 9-(oleoyloxy)stearate; 9-OAHSA(1-); 9-{[(9Z)-octadec-9-enoyl]oxy}octadecanoate; oleoyl-9-hydroxystearate ester(1-); ChEBI 136282; reaction: H2O + 9-(9Z-octadecenoyloxy)-octadecanoate => H+ + Oleate + 9-hydroxy-octadecanoic acid (rxn53244)
12-(9Z-octadecenoyloxy)-octadecanoate (cpd37538): formula C36H67O4, charge -1; SMILES CCCCCCCC/C=C\CCCCCCCC(=O)OC(CCCCCC)CCCCCCCCCCC(=O)[O-]; InChIKey OCHJVQODRYVDAA-YPKPFQOOSA-M; synonyms 12-(oleoyloxy)stearate; 12-OAHSA(1-); 12-{[(9Z)-octadec-9-enoyl]oxy}octadecanoate; FAHFA(18:1(9Z)/12-O-18:0)(1-); oleoyl-12-hydroxystearate ester(1-); ChEBI 136302; reaction: H2O + 12-(9Z-octadecenoyloxy)-octadecanoate => H+ + Oleate + 12-hydroxyoctadecanoate (rxn53247)
13-(9Z-octadecenoyloxy)-octadecanoate (cpd37539): formula C36H67O4, charge -1; SMILES CCCCCCCC/C=C\CCCCCCCC(=O)OC(CCCCC)CCCCCCCCCCCC(=O)[O-]; InChIKey RCTXOTTXFKSGGU-SEYXRHQNSA-M; synonyms 13-(oleoyloxy)stearate; 13-OAHSA(1-); 13-{[(9Z)-octadec-9-enoyl]oxy}octadecanoate; FAHFA(18:1(9Z)/13-O-18:0)(1-); oleoyl-13-hydroxystearate ester(1-); ChEBI 136303; reaction: H2O + 13-(9Z-octadecenoyloxy)-octadecanoate => H+ + Oleate + 13-hydroxy-octadecanoate (rxn53248)
9-(9Z-hexadecenoyloxy)-octadecanoate (cpd37541): formula C34H63O4, charge -1; SMILES CCCCCC/C=C\CCCCCCCC(=O)OC(CCCCCCCCC)CCCCCCCC(=O)[O-]; InChIKey VCXRHEIVUHPWLL-SEYXRHQNSA-M; synonyms 9-(palmitoleoyloxy)stearate; 9-POHSA(1-); 9-{[(9Z)-hexadec-9-enoyl]oxy}octadecanoate; FAHFA(16:1(9Z)/9-O-18:0)(1-); ChEBI 136309; reaction: H2O + 9-(9Z-hexadecenoyloxy)-octadecanoate => H+ + Palmitoleic acid + 9-hydroxy-octadecanoic acid (rxn53249)
12-(9Z-hexadecenoyloxy)-octadecanoate (cpd37542): formula C34H63O4, charge -1; SMILES CCCCCC/C=C\CCCCCCCC(=O)OC(CCCCCC)CCCCCCCCCCC(=O)[O-]; InChIKey XSYATLPMKFNWBI-QXMHVHEDSA-M; synonyms 12-POHSA(1-); 12-{[(9Z)-hexadec-9-enoyl]oxy}octadecanoate; FAHFA(16:1(9Z)/12-O-18:0)(1-); ChEBI 136312; reaction: H2O + 12-(9Z-hexadecenoyloxy)-octadecanoate => H+ + Palmitoleic acid + 12-hydroxyoctadecanoate (rxn53250)
13-(9Z-hexadecenoyloxy)-octadecanoate (cpd37543): formula C34H63O4, charge -1; SMILES CCCCCC/C=C\CCCCCCCC(=O)OC(CCCCC)CCCCCCCCCCCC(=O)[O-]; InChIKey FHXCZZFHUCAQAA-KHPPLWFESA-M; synonyms 13-POHSA(1-); 13-{[(9Z)-hexadec-9-enoyl]oxy}octadecanoate; FAHFA(16:1(9Z)/13-O-18:0)(1-); ChEBI 136315; reaction: H2O + 13-(9Z-hexadecenoyloxy)-octadecanoate => H+ + Palmitoleic acid + 13-hydroxy-octadecanoate (rxn53251)
12-octadecanoyloxy-octadecanoate (cpd37544): formula C36H69O4, charge -1; SMILES CCCCCCCCCCCCCCCCCC(=O)OC(CCCCCC)CCCCCCCCCCC(=O)[O-]; InChIKey HCUIHIKPUYHKSQ-UHFFFAOYSA-M; synonyms 12-(octadecanoyloxy)octadecanoate; 12-(stearoyloxy)stearate; 12-SAHSA(1-); FAHFA(18:0/12-O-18:0)(1-); ChEBI 136330; reaction: H2O + 12-octadecanoyloxy-octadecanoate => H+ + ocdca + 12-hydroxyoctadecanoate (rxn53252)
13-octadecanoyloxy-octadecanoate (cpd37545): formula C36H69O4, charge -1; SMILES CCCCCCCCCCCCCCCCCC(=O)OC(CCCCC)CCCCCCCCCCCC(=O)[O-]; InChIKey OCKHONDLGBRMHC-UHFFFAOYSA-M; synonyms 13-(octadecanoyloxy)octadecanoate; 13-(stearoyloxy)stearate; 13-SAHSA(1-); FAHFA(18:0/13-O-18:0)(1-); ChEBI 136335; reaction: H2O + 13-octadecanoyloxy-octadecanoate => H+ + ocdca + 13-hydroxy-octadecanoate (rxn53253)
5,6-epoxy-(8Z,11Z,14Z)-eicosatrienoyl-CoA (cpd37546): formula C41H62N7O18P3S, charge -4; SMILES CCCCC/C=C\C/C=C\C/C=C\CC1OC1CCCC(=O)SCCNC(=O)CCNC(=O)[C@H](O)C(C)(C)COP(=O)([O-])OP(=O)([O-])OC[C@H]1O[C@@H](n2cnc3c(N)ncnc32)[C@H](O)[C@@H]1OP(=O)([O-])[O-]; InChIKey FDUSGMKUHAQABN-SDASWALNSA-J; synonyms (8Z,11Z,14Z)-5,6-epoxyicosatrienoyl-CoA(4-); 5,6-EET-CoA(4-); ChEBI 136351; reaction: ATP + CoA + 5,6-EET <=> PPi + AMP + 5,6-epoxy-(8Z,11Z,14Z)-eicosatrienoyl-CoA (rxn53254)
5-(9Z-hexadecenoyloxy)-octadecanoate (cpd37547): formula C34H63O4, charge -1; SMILES CCCCCC/C=C\CCCCCCCC(=O)OC(CCCCCCCCCCCCC)CCCC(=O)[O-]; InChIKey HADGPAWFBKHJNM-SQFISAMPSA-M; synonyms 5-(palmitoleoyloxy)stearate; 5-POHSA(1-); 5-{[(9Z)-hexadec-9-enoyl]oxy}octadecanoate; FAHFA(16:1(9Z)/5-O-18:0)(1-); ChEBI 136369; reaction: H2O + 5-(9Z-hexadecenoyloxy)-octadecanoate => H+ + Palmitoleic acid + 5-hydroxy-octadecanoate (rxn53255)
9-octadecanoyloxy-octadecanoate (cpd37549): formula C36H69O4, charge -1; SMILES CCCCCCCCCCCCCCCCCC(=O)OC(CCCCCCCCC)CCCCCCCC(=O)[O-]; InChIKey NQJLCZWOOVLQNP-UHFFFAOYSA-M; synonyms 9-(octadecanoyloxy)octadecanoate; 9-(stearoyloxy)stearate; 9-SAHSA(1-); FAHFA(18:0/9-O-18:0)(1-); ChEBI 136373; reaction: H2O + 9-octadecanoyloxy-octadecanoate => H+ + ocdca + 9-hydroxy-octadecanoic acid (rxn53256)
5-(9Z-octadecenoyloxy)-octadecanoate (cpd37550): formula C36H67O4, charge -1; SMILES CCCCCCCC/C=C\CCCCCCCC(=O)OC(CCCCCCCCCCCCC)CCCC(=O)[O-]; InChIKey FQZBGGYKEFIGPO-MSUUIHNZSA-M; synonyms 5-(oleoyloxy)stearate; 5-OAHSA(1-); 5-{[(9Z)-octadec-9-enoyl]oxy}octadecanoate; FAHFA(18:1(9Z)/5-O-18:0)(1-); oleoyl-5-hydroxystearate ester(1-); ChEBI 136389; reaction: H2O + 5-(9Z-octadecenoyloxy)-octadecanoate => H+ + Oleate + 5-hydroxy-octadecanoate (rxn53257)
an N-acetyl-alpha-neuraminyl-(2->6)-beta-D-galactosyl derivative (cpd37551): formula C17H27NO14R, charge -1; SMILES *O[C@@H]1O[C@H](CO[C@]2(C(=O)[O-])C[C@H](O)[C@@H](NC(C)=O)[C@H]([C@H](O)[C@H](O)CO)O2)[C@H](O)[C@H](O)[C@H]1O; ChEBI 136398; reaction: CMP-N-acetylneuraminate + a beta-D-galactoside <=> CMP + H+ + an N-acetyl-alpha-neuraminyl-(2->6)-beta-D-galactosyl derivative (rxn53258)
5-hydroxy-(6E,8Z,11Z,14Z)-eicosatetraenoyl-CoA (cpd37552): formula C41H62N7O18P3S, charge -4; SMILES CCCCC/C=C\C/C=C\C/C=C\C=C\C(O)CCCC(=O)SCCNC(=O)CCNC(=O)[C@H](O)C(C)(C)COP(=O)([O-])OP(=O)([O-])OC[C@H]1O[C@@H](n2cnc3c(N)ncnc32)[C@H](O)[C@@H]1OP(=O)([O-])[O-]; InChIKey VDAITPNJZVEIAO-KUFUXVTLSA-J; synonyms (6E,8Z,11Z,14Z)-5-hydroxyicosatetraenoyl-CoA(4-); 5-HETE-CoA(4-); 5-hydroxy-(6E,8Z,11Z,14Z)-eicosatetraenoyl-CoA(4-); ChEBI 136407; reaction: ATP + CoA + 5-hydroxy-(6E,8Z,11Z,14Z)-eicosatetraenoate <=> PPi + AMP + 5-hydroxy-(6E,8Z,11Z,14Z)-eicosatetraenoyl-CoA (rxn53259)
12-hydroxy-(5Z,8Z,10E,14Z)-eicosatetraenoyl-CoA (cpd37553): formula C41H62N7O18P3S, charge -4; SMILES CCCCC/C=C\CC(O)/C=C/C=C\C/C=C\CCCC(=O)SCCNC(=O)CCNC(=O)[C@H](O)C(C)(C)COP(=O)([O-])OP(=O)([O-])OC[C@H]1O[C@@H](n2cnc3c(N)ncnc32)[C@H](O)[C@@H]1OP(=O)([O-])[O-]; InChIKey YCBRDAYQJTVLNF-ZHCDMPKSSA-J; synonyms (5Z,8Z,10E,14Z)-12-hydroxyicosatetraenoyl-CoA(4-); 12-HETE-CoA(4-); ChEBI 136408; reaction: ATP + CoA + 12-hydroxy-(5Z,8Z,10E,14Z)-eicosatetraenoate <=> PPi + AMP + 12-hydroxy-(5Z,8Z,10E,14Z)-eicosatetraenoyl-CoA (rxn53260)